Reaction: H(+) (MNXM1) + dermatan-[core protein] (MNXM5123) + sulfate (MNXM58) = [dermatan-sulfate] containing 2-O-sulfo-alpha-L-iduronate (MNXM739879) + H2O (WATER)
Mass and charge balanced.
Compounds:
- H(+) (MNXM1; mnx:PROTON), H, charge 1, SMILES [H+]
- dermatan-[core protein] (MNXM5123; metacycM:DERMATAN-L-IDURONATE), C54H79N3O44*3, charge -3, SMILES [*]N[C@@H](CO[C@@H]1OC[C@@H](O[C@@H]2O[C@H](CO)[C@H](O)[C@H](O[C@@H]3O[C@H](CO)[C@H](O)[C@H](O[C@@H]4O[C@@H](C(=O)[O-])[C@@H](O[C@@H]5O[C@H](CO)[C@H](O)[C@H](O[C@@H]6O[C@@H](C(=O)[O-])[C@@H](O[C@@H]7O[C@H](CO)[C@H](O)[C@H](O[C@@H]8O[C@@H](C(=O)[O-])[C@@H](O[*])[C@H](O)[C@H]8O)[C@H]7NC(C)=O)[C@H](O)[C@H]6O)[C@H]5NC(C)=O)[C@H](O)[C@H]4O)[C@H]3O)[C@H]2O)[C@H](O)[C@H]1O)C([*])=O
- sulfate (MNXM58; chebi:16189), O4S, charge -2, SMILES O=S(=O)([O-])[O-]
- [dermatan-sulfate] containing 2-O-sulfo-alpha-L-iduronate (MNXM739879; metacycM:Dermatan-sulfate-L-IdoA2S), C54H78N3O47S*3, charge -4, SMILES [*]N[C@@H](CO[C@@H]1OC[C@@H](O[C@@H]2O[C@H](CO)[C@H](O)[C@H](O[C@@H]3O[C@H](CO)[C@H](O)[C@H](O[C@@H]4O[C@H](C(=O)[O-])[C@@H](O[C@@H]5O[C@H](CO)[C@H](O)[C@H](O[C@@H]6O[C@@H](C(=O)[O-])[C@@H](O[C@@H]7O[C@H](CO)[C@H](O)[C@H](OC8O[C@@H](C(=O)[O-])[C@@H](O[*])[C@H](O)[C@H]8O)[C@H]7NC(C)=O)[C@H](O)[C@H]6OS(=O)(=O)[O-])[C@H]5NC(C)=O)[C@H](O)[C@H]4O)[C@H]3O)[C@H]2O)[C@H](O)[C@H]1O)C([*])=O
- H2O (WATER; mnx:WATER), H2O, charge 0, SMILES [H]O[H]

The same reaction in each source database:
- MetaCyc: [dermatan-sulfate] containing 2-O-sulfo-alpha-L-iduronate + H2O => dermatan-[core protein] + sulfate + H+

Names: iduronate-2-sulfatase
EC numbers: 3.1.6.13 (iduronate-2-sulfatase)
Source identifiers: MetaCyc RXN-11569
MetaNetX MNXR117017
